SEMA3E (sema domain, immunoglobulin domain (Ig), short basic domain, secreted, (semaphorin) 3E)
Signalling relations curated in SPIKE. Organism: Homo sapiens.

- Interacts with: PLXND1 [PMID 17318185]